CPD-10414 (cpd22673) in ModelSEED biochemistry

formula C15H5O2R9, charge 0; SMILES *c1c(*)c(*)c([C@H]2Oc3c(*)c(*)c(*)c(*)c3C[C@H]2O)c(*)c1*

Synonyms: a (2R,3R)-flavan-3-ol; a 2,3-cis-flavan-3-ol

MetaCyc CPD-10414

Formed in:
- 3 H+ + Anthocyanidins <=> CPD-10414 (rxn21053)
Consumed in:
- CPD-10359 + CPD-10414 <=> 2 H+ + PA-N (rxn21046)
- CPD-10414 + 2 NAD-P-OR-NOP <=> 2 H+ + 2 NADH-P-OR-NOP + 3-OH-Anthocyanidins (rxn43292)
- UDP-glucose + CPD-10414 <=> UDP + H+ + 2R-3R-Flavan-3-O-glucosides (rxn46039, EC 2.4.1.M12)